MNXR102420: Phosphatidylcholine transporter

Reaction: H(+) (MNXM1) [side 1] + ADP (MNXM40333) [side 1] + Phosphatidylcholine (MNXM726694) [side 2] + phosphate (MNXM9) [side 1] = ATP (MNXM3) [side 1] + Phosphatidylcholine (MNXM726694) [side 1] + H2O (WATER) [side 1]
Mass and charge balanced. Transport between compartments.
Compounds:
- H(+) (MNXM1; mnx:PROTON), H, charge 1, SMILES [H+]
- ADP (MNXM40333; chebi:456216), C10H12N5O10P2, charge -3, SMILES NC1=NC=NC2=C1N=CN2[C@@H]1O[C@H](COP(=O)([O-])OP(=O)([O-])[O-])[C@@H](O)[C@H]1O
- Phosphatidylcholine (MNXM726694; biggM:pchol_cho), C10H18NO8P*2, charge 0, SMILES [*]C(=O)OCC(COP(=O)([O-])OCC[N+](C)(C)C)OC([*])=O
- phosphate (MNXM9; chebi:43474), HO4P, charge -2, SMILES [H]OP(=O)([O-])[O-]
- ATP (MNXM3; chebi:30616), C10H12N5O13P3, charge -4, SMILES NC1=NC=NC2=C1N=CN2[C@@H]1O[C@H](COP(=O)([O-])OP(=O)([O-])OP(=O)([O-])[O-])[C@@H](O)[C@H]1O
- H2O (WATER; mnx:WATER), H2O, charge 0, SMILES [H]O[H]

The same reaction in each source database:
- BiGG PCt_cho (Phosphatidylcholine transporter): ADP C10H12N5O10P2 [cytosol] + H+ [cytosol] + Phosphate [cytosol] + Phosphatidylcholine [extracellular] = ATP C10H12N5O13P3 [cytosol] + H2O H2O [cytosol] + Phosphatidylcholine [cytosol]
